Beta1 integrin cell surface interactions
Source: NCI Pathway Interaction Database, through Pathway Commons. Organism: Homo sapiens.
Pathway Commons derived these pairs by rule from the database's reactions. Any PMIDs belong to those reactions, and may not test the pair.

Network:
Found in complexes with one another: COL6A1, COL6A2, COL6A3, ITGA2, ITGB1 [PMID 1916105, 3546305, 8387021, 9281592, 10397731, 12297042 and 3 more].
Found in complexes with one another: ITGA1, ITGB1, LAMA1, LAMB1, LAMC1 [PMID 8387021, 10671376, 12297042, 14681455, 15592458, 17453709 and 1 more].
Found in complexes with one another: ITGA3, ITGB1, LAMA3, LAMB3, LAMC2 [PMID 3546305, 9360995, 10811835, 11358957, 12297042, 14681455 and 3 more].
Found in complexes with one another: ITGA6, ITGB1, LAMA2, LAMB2, LAMC1 [PMID 2649503, 10671376, 11884516, 12297042, 12826661, 14681455 and 2 more].
Found in complexes with one another: CD14, ITGA4, ITGB1 [PMID 3546305, 8757325, 10229664, 10623819, 11980922, 12070135 and 5 more].
Found in complexes with one another: FN1, ITGA5, ITGB1, PLAU, PLAUR [PMID 1689240, 3546305, 3920216, 9914169, 10092105, 10684262 and 14 more].
Found in complexes with one another: ITGA7, ITGB1, LAMA5, LAMB1, LAMC1 [PMID 10459022, 10671376, 11884516, 12297042, 12941630, 14681455 and 2 more].
Found in complexes with one another: F13A1, ITGA9, ITGB1 [PMID 8798654, 9565552, 10209034, 10944520, 11882657, 12297042 and 5 more].
Found in complexes with one another: COL11A1, COL11A2, COL2A1, ITGA2, ITGB1 [PMID 1916105, 14681455, 17876790].
Found in complexes with one another: ITGA8, ITGB1, NPNT [PMID 7559467, 12297042, 14681455, 19693543].
Found in complexes with one another: ITGA3, ITGB1, LAMA4, LAMB1, LAMC1 [PMID 14681455, 17453709].
Found in complexes with one another: ITGAV, ITGB1, VTN [PMID 1694173, 2138612, 7532190, 10835423, 12297042, 14681455 and 1 more].
Found in complexes with one another: COL1A1, COL1A2, ITGA11, ITGB1 [PMID 1916105, 10464311, 12297042, 14681455, 17876790, 19693543].
Found in complexes with one another: COL6A1, COL6A2, COL6A5, ITGA1, ITGB1.
Found in complexes with one another: COL6A1, COL6A2, COL6A6, ITGA1, ITGB1.
Found in complexes with one another: ITGA2, ITGB1, TNC [PMID 9565552].
Found in complexes with one another: FGA, FGB, FGG, ITGA5, ITGB1 [PMID 19296670].
Found in complexes with one another: ITGA4, ITGB1, SPP1 [PMID 7532190, 16005200].
Found in complexes with one another: ITGA3, ITGB1, THBS1 [PMID 11358957, 11980922].
Found in complexes with one another: COL4A1, ITGA1, ITGB1.
Found in complexes with one another: COL4A2, ITGA1, ITGB1.
Found in complexes with one another: COL4A3, ITGA1, ITGB1.
Found in complexes with one another: COL4A4, ITGA1, ITGB1.
Found in complexes with one another: COL4A5, ITGA1, ITGB1.
Found in complexes with one another: COL4A6, ITGA1, ITGB1.
Found in complexes with one another: COL5A1, COL5A2, ITGA1, ITGB1 [PMID 1916105, 14681455, 17876790, 37158802].
Found in complexes with one another: CSPG4, ITGA3, ITGB1 [PMID 15181153].
Found in complexes with one another: ITGA4, ITGB1, MDK.
Found in complexes with one another: ITGA4, ITGB1, TGM2 [PMID 10684262].
Found in complexes with one another: ITGA4, ITGB1, THBS2 [PMID 11980922].
Found in complexes with one another: ITGA4, ITGB1, VCAM1 [PMID 10209034, 10623819].
Found in complexes with one another: COL18A1, ITGA5, ITGB1 [PMID 12682293].
Found in complexes with one another: COL3A1, ITGA2, ITGB1.
Found in complexes with one another: COL7A1, ITGA2, ITGB1.
Found in complexes with one another: FBN1, ITGA5, ITGB1.
Found in complexes with one another: COL2A1, ITGA10, ITGB1 [PMID 9685391, 12297042, 14681455, 19693543].
Found in complexes with one another: ITGA4, ITGB1, JAM2 [PMID 12070135].
Found in complexes with one another: ITGA3, ITGB1, NID1.
Found in complexes with one another: ITGA1, ITGB1, SSPOP.
Found in complexes with one another: ITGA3, ITGB1, TGFBI.
Found in complexes with one another: ITGA3, ITGB1, VEGFA [PMID 15590642].
Found in complexes with one another: ITGA2, LAMA3, LAMB1, LAMC1 [PMID 14681455, 17453709].
Found in complexes with one another: COL6A5, ITGA2.
Found in complexes with one another: COL6A6, ITGA2.
Found in complexes with one another: ITGA2, LAMA1.
Found in complexes with one another: ITGA2, LAMA2, LAMB1 [PMID 14681455, 17453709].
Found in complexes with one another: ITGA2, LAMB3, LAMC2.
Found in complexes with one another: COL1A1, COL1A2, ITGA2.
Found in complexes with one another: COL4A1, ITGA2.
Found in complexes with one another: COL4A2, ITGA2.
Found in complexes with one another: COL4A3, ITGA2.
Found in complexes with one another: COL4A4, ITGA2.
Found in complexes with one another: COL4A5, ITGA2.
Found in complexes with one another: COL4A6, ITGA2.
Found in complexes with one another: FN1, ITGA2.
Found in complexes with one another: COL6A3, ITGA1 [PMID 8387021].
Found in complexes with one another: ITGA1, LAMA2.
Found in complexes with one another: COL1A1, COL1A2, ITGA1.
Found in complexes with one another: COL2A1, ITGA1.
Found in complexes with one another: ITGA3, LAMA2, LAMB2.
Found in complexes with one another: ITGA3, LAMA5, LAMB2 [PMID 10671376, 14681455, 17453709].
Found in complexes with one another: ITGA3, LAMA1.
Found in complexes with one another: ITGA3, PLAU, PLAUR, VTN [PMID 10722842, 14681455, 18376415, 24465541].
Found in complexes with one another: ITGA6, LAMA1, LAMB1 [PMID 10671376].
Found in complexes with one another: ITGA6, LAMA3, LAMB3, LAMC2.
Found in complexes with one another: ITGA6, LAMA5 [PMID 7556090, 10671376].
Found in complexes with one another: ITGA6, LAMA4.
Found in complexes with one another: ITGA6, MDK.
Found in complexes with one another: ITGA6, THBS1.
Found in complexes with one another: ITGA6, THBS2.
Found in complexes with one another: CSPG4, ITGA4.
Found in complexes with one another: F13A1, ITGA4.
Found in complexes with one another: FN1, ITGA4.
Found in complexes with one another: ITGA4, THBS1 [PMID 11980922].
Found in complexes with one another: FN1, ITGA8.
Found in complexes with one another: FN1, ITGA9.
Found in complexes with one another: FN1, ITGAV.
Found in complexes with one another: ITGA7, LAMA2, LAMB2.
Found in complexes with one another: ITGA7, LAMA1.
Found in complexes with one another: ITGA7, LAMA4.
Found in complexes with one another: ITGA7, TNC.
Found in complexes with one another: ITGA9, SPP1 [PMID 16005200].
Found in complexes with one another: ITGA9, TGM2.
Found in complexes with one another: ITGA9, TNC [PMID 9565552].
Found in complexes with one another: ITGA9, VCAM1 [PMID 10209034].
Found in complexes with one another: ITGA8, SPP1.
Found in complexes with one another: ITGA8, TNC.
Found in complexes with one another: ITGA8, VTN.

Genes (68): CD14, COL11A1, COL11A2, COL18A1, COL1A1, COL1A2, COL2A1, COL3A1, COL4A1, COL4A2, COL4A3, COL4A4, COL4A5, COL4A6, COL5A1, COL5A2, COL6A1, COL6A2, COL6A3, COL6A5, COL6A6, COL7A1, CSPG4, F13A1, FBN1, FGA, FGB, FGG, FN1, ITGA1, ITGA10, ITGA11, ITGA2, ITGA3, ITGA4, ITGA5, ITGA6, ITGA7, ITGA8, ITGA9, ITGAV, ITGB1, JAM2, LAMA1, LAMA2, LAMA3, LAMA4, LAMA5, LAMB1, LAMB2, LAMB3, LAMC1, LAMC2, MDK, NID1, NPNT, PLAU, PLAUR, SPP1, SSPOP, TGFBI, TGM2, THBS1, THBS2, TNC, VCAM1, VEGFA, VTN